RHEA:63452: 2-phospho-L-lactate transferase

Enzyme classification: EC 2.7.8.28, 2-phospho-L-lactate transferase
Equation: 3-[(R)-glyceryl]-diphospho-5'-guanosine + 7,8-didemethyl-8-hydroxy-5-deazariboflavin = oxidized 3PG-factor420-0 + GMP + H(+)
Left side:
- 3-[(R)-glyceryl]-diphospho-5'-guanosine [3-[(R)-glyceryl]-diphospho-5'-guanosine(3−)]: CHEBI:147306; formula C13H16N5O14P2, charge -3; SMILES Nc1nc2c(ncn2[C@@H]2O[C@H](COP(=O)([O-])OP(=O)([O-])OC[C@@H](O)C(=O)[O-])[C@@H](O)[C@H]2O)c(=O)[nH]1
- 7,8-didemethyl-8-hydroxy-5-deazariboflavin [7,8-didemethyl-8-hydroxy-5-deazariboflavin(1−)]: CHEBI:59904; formula C16H16N3O7, charge -1; SMILES O=c1nc2n(C[C@H](O)[C@H](O)[C@H](O)CO)c3cc(O)ccc3cc-2c(=O)[n-]1
Right side:
- oxidized 3PG-factor420-0 [3PG-factor420-0(3−)]: CHEBI:147312; formula C19H19N3O13P, charge -3; SMILES O=C([O-])[C@H](O)COP(=O)([O-])OC[C@@H](O)[C@@H](O)[C@@H](O)Cn1c2nc(=O)[n-]c(=O)c-2cc2ccc(O)cc21
- GMP [guanosine 5'-monophosphate(2−)]: CHEBI:58115; formula C10H12N5O8P, charge -2; SMILES Nc1nc2c(ncn2[C@@H]2O[C@H](COP(=O)([O-])[O-])[C@@H](O)[C@H]2O)c(=O)[nH]1
- H(+) [hydron]: CHEBI:15378; formula H, charge 1; SMILES [H+]
Reaction SMILES (left to right): NC1=NC2=C(/N=C\N2[C@@H]2O[C@H](COP(=O)([O-])OP(=O)([O-])OC[C@@H](O)C(=O)[O-])[C@@H](O)[C@H]2O)C(=O)N1.O=C1/N=C2C(=C/C3=CC=C(O)C=C3N\2C[C@H](O)[C@H](O)[C@H](O)CO)C(=O)[N-]1>>O=C1/N=C2C(=C/C3=CC=C(O)C=C3N\2C[C@H](O)[C@H](O)[C@H](O)COP(=O)([O-])OC[C@@H](O)C(=O)[O-])C(=O)[N-]1.NC1=NC2=C(N=CN2[C@@H]2O[C@H](COP(=O)([O-])[O-])[C@@H](O)[C@H]2O)C(=O)N1.[H+]
Status: approved, chemically balanced.
Cross-references: MetaCyc RXN-21090

Literature: PMID:31469543, PMID:30952857
